miR-216a regulates snx5, a novel Notch signaling pathway component, during zebrafish retinal development
miR-216a regulates snx5, a novel Notch signaling pathway component, during zebrafish retinal development. Abigail F. Olena, et al. Dev Biol. ;400(1):72-81. PMC4361363, F7

SNX5 (bound to Mib) moves to the site of Delta activation, where it binds to the membrane as Mib ubiquitylates Delta. SNX5 then facilitates membrane curvature and Delta endocytosis, which is required for cleavage of the Notch extracellular domain (NECD). Cleavage of the NECD frees the Notch intracellular domain (NICD) which is translocated to the nucleus to co-activate downstream target genes with the CSL transcription factor.

Text mining of the figure suggests these Homo sapiens genes: MIB1, CSHL1, SNX5
